Compound: Insulin-like 5
KEGG compound C16178
Also called: INSL5

[Properties]
  Sequence: (A chain) Glp Asp Leu Gln Thr Leu Cys Cys Thr Asp Gly Cys Ser Met Thr Asp Leu Ser Ala Leu Cys (Disulfide bridge: 7-12) (B chain) Lys Glu Ser Val Arg Leu Cys Gly Leu Glu Tyr Ile Arg Thr Val Ile Tyr Ile Cys Ala Ser Ser Arg Trp (Disulfide bridge: A8-B7; A21-B19)
  Type: Peptide
  Organism: Homo sapiens

[Classification]
  Bioactive peptides > Pancreatic peptides > Relaxin

[Cross-references]
  PubChem: 47205487
  ChEBI: 80363
  NIKKAJI: J2.798.559I
